Possible Homo sapiens genes, matched automatically to the figure's text: LRP5, LRP6, RECK
Possible Mus musculus genes, matched automatically to the figure's text: Ve, Lrp5, Lrp6, Reck, Ecs

Caption: Cell-cell communications during barriergenesis. During embryogenesis, establishment of the BBB phenotype is possible through cell–cell communication processes between components of the NVU. Endothelial progenitors colonise the neural tube in response to the VEGF gradient secreted by neural progenitors, which promotes angiogenesis. The interaction of future BBB ECs with neurons activates several signalling pathways of which the most studied is the Wnt pathway. Thus, the ECs continue to proliferate, and the first steps of differentiation begin. Once established, future ECs meet BPs by secretion of PDGF; this cell–cell interaction is crucial for the differentiation of cells into mature BBB ECs and involves Notch and Smad-dependent signalling pathways. Establishment of the BBB continues until the birth and maturation of astrocytes. Abbreviation: Alk5:Receptor protein serine/threonine kinase,Ang1:Angiopoietin 1, APC: Adenomatous polyposis coli, BBB: Blood–Brain Barrier, CK1a: Casein Kinase 1A, CREB: C-AMP Response Element-Binding Protein, DLL: Delta-Like Ligands, EC: Endothelial Cell, GATA2: GATA Binding Protein 2, GPR: G-Protein coupled Receptor, GSK3β: Glycogen Synthase Kinase 3 β, Jagged:Protein jagged-1, LRP: Lipoprotein Receptor-Related Protein, Notch:Neurogenic locus Notch protein, PDGF: Platelet Derived Growth Factor, Reck: Reversion-Inducting-Cysteine-Rich protein, Smad:Mothers Against Decapentaplegic,STAT5:Signal Transducer and Activator of Transcription 5, TGF-β: Transforming Growth Factor β, Tie 2: Tyrosine kinase with immunoglobulin and EGF homology domain 2, TJs: Tight Junction, uPAR: urokinase Plasminogen Activator Surface Receptor, VEGF: Vascular Endothelial Growth Factor, VEGFR2: Vascular Endothelial Growth Factor Receptor 2, Wnt7: Wingless Int 7.
Paper: The Blood–Brain Barrier, an Evolving Concept Based on Technological Advances and Cell–Cell Communications. Camille Menaceur, et al. Cells. 2022 Jan;11(1):133. PMC8750298, F3
Pathway figure: Blood–Brain Barrier, an Evolving Concept Based on Technological Advances and Cell–Cell Communications
